MNXR203969: reaction in the MetaNetX namespace

Reaction: R-3-hydroxypalmitoyl-[acyl-carrier protein] + NADP(+) = 3-Oxohexadecanoyl-[acyl-carrier protein] + NADPH
Not balanced or not checked.
Compounds:
- R-3-hydroxypalmitoyl-[acyl-carrier protein] (MNXM1563597; vmhM:3hpalmACP), C27H51N2O9PS*, charge -1, SMILES [*]OP(=O)([O-])OCC(C)(C)C(O)C(=O)NCCC(=O)NCCSC(=O)CC(O)CCCCCCCCCCCCC
- NADP(+) (MNXM5; chebi:58349), C21H25N7O17P3, charge -3, SMILES NC(=O)C1=CC=C[N+]([C@@H]2O[C@H](COP(=O)([O-])OP(=O)([O-])OC[C@H]3O[C@@H](N4C=NC5=C4N=CN=C5N)[C@H](OP(=O)([O-])[O-])[C@@H]3O)[C@@H](O)[C@H]2O)=C1
- 3-Oxohexadecanoyl-[acyl-carrier protein] (MNXM1563610; vmhM:3opalmACP), C27H49N2O9PS*, charge -1, SMILES [*]OP(=O)([O-])OCC(C)(C)C(O)C(=O)NCCC(=O)NCCSC(=O)CC(=O)CCCCCCCCCCCCC
- NADPH (MNXM738702; chebi:57783), C21H26N7O17P3, charge -4, SMILES NC(=O)C1=CN([C@@H]2O[C@H](COP(=O)([O-])OP(=O)([O-])OC[C@H]3O[C@@H](N4C=NC5=C4N=CN=C5N)[C@H](OP(=O)([O-])[O-])[C@@H]3O)[C@@H](O)[C@H]2O)C=CC1

The same reaction in each source database:
- VMH 3OAR160: Nicotinamide adenine dinucleotide phosphate - reduced + h + 3-Oxohexadecanoyl-[acyl-carrier protein] => Nicotinamide adenine dinucleotide phosphate + R-3-hydroxypalmitoyl-[acyl-carrier protein]
